MNXR152363: UDPglucose:coniferyl-alcohol 4'-beta-D-glucosyltransferase

Reaction: UDP (MNXM1102128) + 4-Hydroxycinnamyl alcohol 4-D-glucoside (MNXM1370794) + H(+) (MNXM1) = UDP-alpha-D-glucose (MNXM1364019) + (E)-4-coumaroyl alcohol (MNXM1368977)
Mass and charge balanced.
Compounds:
- UDP (MNXM1102128; chebi:58223), C9H11N2O12P2, charge -3, SMILES O=C1C=CN([C@@H]2O[C@H](COP(=O)([O-])OP(=O)([O-])[O-])[C@@H](O)[C@H]2O)C(=O)N1
- 4-Hydroxycinnamyl alcohol 4-D-glucoside (MNXM1370794; keggC:C05855), C15H20O7, charge 0, SMILES OC/C=C/C1=CC=C(O[C@@H]2O[C@H](CO)[C@@H](O)[C@H](O)[C@H]2O)C=C1
- H(+) (MNXM1; mnx:PROTON), H, charge 1, SMILES [H+]
- UDP-alpha-D-glucose (MNXM1364019; chebi:58885), C15H22N2O17P2, charge -2, SMILES O=C1C=CN([C@@H]2O[C@H](COP(=O)([O-])OP(=O)([O-])O[C@H]3O[C@H](CO)[C@@H](O)[C@H](O)[C@H]3O)[C@@H](O)[C@H]2O)C(=O)N1
- (E)-4-coumaroyl alcohol (MNXM1368977; chebi:64555), C9H10O2, charge 0, SMILES OC/C=C/C1=CC=C(O)C=C1
EC numbers: 2.4.1.111 (coniferyl-alcohol glucosyltransferase)

The same reaction in each source database:
- KEGG R04005 (UDPglucose:coniferyl-alcohol 4'-beta-D-glucosyltransferase): UDP-glucose + 4-Coumaryl alcohol <=> UDP + 4-Hydroxycinnamyl alcohol 4-D-glucoside
- ModelSEED rxn02815 (UDPglucose:coniferyl-alcohol 4'-beta-D-glucosyltransferase; R04005): UDP-glucose + p-Coumaryl alcohol = UDP + p-Coumaryl alcohol 4-O-glucoside
